Pib2p is a glutamine sensor involved in TORC1 signaling
Organism: Saccharomyces cerevisiae S288C
Type: Gene Ontology causal activity model
Gene products: PIB2

Activities:
1. amino acid sensor activity, enabled by PIB2 [direct assay: PMID 34535752]
   input: L-glutamine [PMID 34535752]
   part of: positive regulation of TORC1 signaling [PMID 34535752]